Pathway figure: Reverse-mode NCX1 activity inhibitor KB-R7943 promotes prostate cancer cell death by activating the JNK pathway and blocking autophagic flux
Paper: The reverse-mode NCX1 activity inhibitor KB-R7943 promotes prostate cancer cell death by activating the JNK pathway and blocking autophagic flux. Zhou Long, et al. Oncotarget. 2016 Jul 5;7(27):42059-42070. PMC5173116, F7
Automatic matches of the figure's words to Homo sapiens gene names (unchecked): PC, MTOR, OCEL1

Caption: . Schematic description of the relationship between autophagy and apoptosis in PC3 cells following KB-R7943 treatment.
